Pathway figure: Apoptotic and anti-proliferative mechanism of wortmannin in Oral cancer cells as an inhibitor of PI3K, AKT, and mTOR
Paper: Wortmannin exhibits anticancer activity in oral cancer cell line by targeting PI3K, AKT and mTOR pathway. Gauri Kumbhar, et al. Avicenna J Phytomed. 2026;16(2). PMC13092155, F11
Possible Homo sapiens genes, matched automatically to the figure's text: PTEN, BAX, BCL2, BAD, MTOR

Caption: The apoptotic and anti-proliferative mechanism of wortmannin in Oral cancer cells as an inhibitor of PI3K, AKT, and mTOR. The inhibition of these genes affects the cellular proliferation. In addition, BAD and BAK promotes apoptosis. Wortmannin showed activity on ROS and MMP also causing apoptosis of the cell. Inhibition of ERK 1/2 and STAT3 genes lead to the inhibition of cellular proliferation which may have cross-talk with PI3K-AKT pathway. Cell cycle progress is arrested at the Sub G1 phase resulting in the inhibition of cell proliferation. [Genes present in yellow-coloured boxes are the genes used in the present study. indicates activity of wortmannin on the genes]
